A lipid-related gene of Arabidopsis thaliana (LIPID MAPS Proteome Database).

Cofactor: Name=Ca(2+); Xref=ChEBI:CHEBI:29108; Evidence={ECO:0000250};
Function: May be involved in membrane trafficking. {ECO:0000250}.
Similarity: Belongs to the synaptotagmin family. {ECO:0000305}.
Similarity: Contains 2 C2 domains. {ECO:0000255 PROSITE- ProRule:PRU00041}.
Subcellular Location: Membrane {ECO:0000250}; Single-pass membrane protein {ECO:0000250}.
GO function: lipid binding (IEA); metal ion binding (IEA)
GO component: integral component of membrane (IEA)
Domains: C2 domain

This is SYTD, synaptotagmin-4 (Arabidopsis thaliana).